Level of organisation: Organ
Organ: testis
Component: process Abnormal spermatogenesis (HP:0008669), object Mature sperm cell (FMA:67338), action abnormal
Upstream events: Decreased,  plasma 11-ketotestosterone level; Increased, histomorphological alteration of testis; Epididymal agenesis; Decrease, circulating testosterone levels; Epigenetic modification process
Downstream events: Decreased, Viable Offspring; decreased, Fertility; Decreased sperm quantity or quality in the adult, Decreased fertility; Decrease, Reproduction
Taxa (evidence): Vertebrates (high)
Life stages: Adult, reproductively mature (high)
Sex: Male (high)

Name: Impaired, Spermatogenesis
Key event 1758, AOP-Wiki

Part of:
- PPARalpha Agonism Leading to Decreased Viable Offspring via Decreased 11-Ketotestosterone (AOP 323, as key event)
- Inhibition of 11β-Hydroxysteroid Dehydrogenase leading to decreased population trajectory (AOP 348, as key event)
- Essential element imbalance leads to reproductive failure via oxidative stress (AOP 521, as key event)
- Decreased, Chicken Ovalbumin Upstream Promoter Transcription Factor II (COUP-TFII) leads to Impaired, Spermatogenesis (AOP 526, as adverse outcome)
- Emerging OPFRS reproductive outcome pathway (AOP 595, as key event)
- Suppression, Estrogen receptor (ER) activity leads to Impaired, Spermatogenesis via epigenetic modifications (AOP 651, as adverse outcome)

How it works:
Spermatogenesis is a multiphase process of cellular transformation that produces mature male gametes known as sperm for sexual reproduction (Xu et al., 2015). The process of spermatogenesis can be broken down into 3 phases: the mitotic proliferation of spermatogonia, meiosis, and post-meiotic differentiation(spermiogenesis) (Boulanger et al., 2015). Spermatogenesis can be impaired within these phases or due to external factors such as chemical exposures or the gonadal tissue environment. For example, zebrafish and fathead minnow exposed to flutamide, an antiandrogen, have shown signs of impaired spermatogenesis such as spermatocyte degradation(Jensen et al., 2004, Yin et al., 2017).

How it is measured or detected:
Impairment of spermatogenesis can be measured and detected in a multitude of ways. One example of this is qualitative histological assessments (Jensen et al., 2004). Through histology, sperm morphology can be examined and quantified through the number and stage of the sperm. Sperm morphology, overall quantity, and quantity within each stage can be ways to detect impaired spermatogenesis(Uhrin et al., 2000, Xie et al., 2020). Additionally, sperm quality can also be another assessment of impaired spermatogenesis such as sperm motility, velocity, ATP content, and lipid peroxidation(Gage et al., 2004, Xia et al., 2018, Chen et al., 2015). Impaired spermatogenesis can also be seen by measuring sperm density(Chen et al., 2015).

Taxonomic applicability:
Taxonomic Applicability: Largely studied in lab mammals; plausible for all sexually reproductive animals that have sperm. Many invertebrates that reproduce sexually produce sperm, although a diversity of reproductive strategies exist in invertebrates including parthenogenesis (Picard et al. 2021).
Life Stage Applicability: Only applicable for sexually mature adults
Sex Applicability: Only applicable to males
In vitro data is used to support these domains.

References:
Boulanger, G., Cibois, M., Viet, J., Fostier, A., Deschamps, S., Pastezeur, S., Massart, C., Gschloessl, B., Gautier-Courteille, C., & Paillard, L. (2015). Hypogonadism Associated with Cyp19a1 (Aromatase) Posttranscriptional Upregulation in Celf1 Knockout Mice. Molecular and cellular biology, 35(18), 3244–3253. https://doi.org/10.1128/MCB.00074-15
Chen, J., Xiao, Y., Gai, Z., Li, R., Zhu, Z., Bai, C., Tanguay, R. L., Xu, X., Huang, C., & Dong, Q. (2015). Reproductive toxicity of low level bisphenol A exposures in a two-generation zebrafish assay: Evidence of male-specific effects. Aquatic toxicology (Amsterdam, Netherlands), 169, 204–214. https://doi.org/10.1016/j.aquatox.2015.10.020
Golshan, M. & S.M.H. Alvai (2019) “Androgen signaling in male fishes: Examples of anti-androgenic chemicals that cause reproductive disorders”, Theriogenology, Vol. 139, Elsevier, pp. 58-71. https://doi.org/10.1016/j.theriogenology.2019.07.020
Jensen, K.M. et al. (2004) “Characterization of responses to the antiandrogen flutamide in a short-term reproduction assay with the fathead minnow”, Aquatic Toxicology, Vol. 70(2), Elsevier, pp. 99-110. https://doi.org/10.1016/j.aquatox.2004.06.012
Organisation for Economic Co-operation and Development. 2001. Test No. 416: Two-Generation Reproduction Toxicity, OECD Guidelines for the Testing of Chemicals, Section 4. https://www.oecd.org/content/dam/oecd/en/publications/reports/2001/01/test-no-416-two-generation-reproduction-toxicity_g1gh2941/9789264070868-en.pdf (retrieved 15 July 2026)
Picard MAL, Vicoso B, Bertrand S, Escriva H. 2021. Diversity of Modes of Reproduction and Sex Determination Systems in Invertebrates, and the Putative Contribution of Genetic Conflict. Genes 12(8):1136.
Uhrin, P., Dewerchin, M., Hilpert, M., Chrenek, P., Schöfer, C., Zechmeister-Machhart, M., Krönke, G., Vales, A., Carmeliet, P., Binder, B. R., & Geiger, M. (2000). Disruption of the protein C inhibitor gene results in impaired spermatogenesis and male infertility. The Journal of clinical investigation, 106(12), 1531–1539. https://doi.org/10.1172/JCI10768
US Environmental Protection Agency (EPA). 1998. Health Effects Test Guidelines OPPTS 870.3800 Reproduction and Fertility Effects https://ntp.niehs.nih.gov/sites/default/files/iccvam/suppdocs/feddocs/epa/epa_870_3800.pdf (retrieved 19 Jan 2026)
Xia, H., Zhong, C., Wu, X., Chen, J., Tao, B., Xia, X., Shi, M., Zhu, Z., Trudeau, V. L., & Hu, W. (2018). Mettl3 Mutation Disrupts Gamete Maturation and Reduces Fertility in Zebrafish. Genetics, 208(2), 729–743. https://doi.org/10.1534/genetics.117.300574
Xie, H., Kang, Y., Wang, S., Zheng, P., Chen, Z., Roy, S., & Zhao, C. (2020). E2f5 is a versatile transcriptional activator required for spermatogenesis and multiciliated cell differentiation in zebrafish. PLoS genetics, 16(3), e1008655. https://doi.org/10.1371/journal.pgen.1008655
Xu, K., Wen, M., Duan, W., Ren, L., Hu, F., Xiao, J., Wang, J., Tao, M., Zhang, C., Wang, J., Zhou, Y., Zhang, Y., Liu, Y., & Liu, S. (2015). Comparative analysis of testis transcriptomes from triploid and fertile diploid cyprinid fish. Biology of reproduction, 92(4), 95. https://doi.org/10.1095/biolreprod.114.125609
Yin, P. et al. (2017) “Diethylstilbestrol, flutamide and their combination impaired the spermatogenesis of male adult zebrafish through disrupting HPG axis, meiosis and apoptosis”, Aquatic Toxicology, Vol. 185, Elsevier, pp. 129-137. https://doi.org/10.1016/j.aquatox.2017.02.013
Italics indicate edits from John Frisch July 2026. A full list of updates can be found in the Change Log on the View History page.